itaconyl-CoA(5-) (Homo sapiens): relations recorded in Recon X
These relations were computed from reaction records, so a cited paper may support only one of the underlying steps.

itaconyl-CoA(5-) is produced from (3S)-citramalyl-CoA(5-) [PMID 13502348, 13783048]; coenzyme A(4-) [PMID 13783048]; itaconate(2-) [PMID 13783048].
itaconyl-CoA(5-) is used to produce (3S)-citramalyl-CoA(5-) [PMID 13502348, 13783048]; ATP(4-) [PMID 13783048]; coenzyme A(4-) [PMID 13783048]; itaconate(2-) [PMID 13783048].
itaconyl-CoA(5-) reacts with ADP [PMID 13783048]; hydrogenphosphate [PMID 13783048].